# sPLA2-1B
Class: enzyme
Family: Phospholipase A2
Genes: human PLA2G1B; mouse Pla2g1b; rat Pla2g1b

Ligands:
1. compound 12e [PMID: 18605714] (inhibitor, inhibition; pIC50 7.1; human; PMID 18605714)
2. compound 28xvii [PMID: 8809154] (inhibitor, inhibition; pIC50 8.9; human; PMID 8809154)